TAOK2
Type: protein
Organism: Homo sapiens
Identifier: Q9UL54
Protein name: Serine/threonine-protein kinase TAO2

Targets:
1. TAOK2 up-regulates the activity of MAP2K3 by binding. PMID 10497253
2. TAOK2 up-regulates the activity of MAP2K4 by binding. PMID 10660600
3. TAOK2 up-regulates the activity of MAP2K6 by binding. PMID 10497253
4. TAOK2 up-regulates MAP2K7 by binding. PMID 10660600
5. TAOK2 up-regulates the activity of ELK1 by phosphorylation at Ser383. PMID 12665513
6. TAOK2 up-regulates the activity of MAP2K3 by phosphorylation at Ser218. PMID 11279118
7. TAOK2 up-regulates the activity of MAP2K6 by phosphorylation at Ser207. PMID 11279118
8. TAOK2 up-regulates STK3 by phosphorylation. PMID 23431053
9. TAOK2 up-regulates STK3/4 (protein family) by phosphorylation. PMID 23431053
10. TAOK2 up-regulates STK4 by phosphorylation. PMID 23431053